Cyr61: innate immunity interactions
Curated in InnateDB. Organism: Mus musculus.

Complex of 3 interactors (physical association; Cyr61 dna). chromatin immunoprecipitation assay, hepatoma cell line, PMID 14521963
ITGAD physically interacts with Cyr61 (physical interaction). surface plasmon resonance, PMID 16239428